B4GALNT4 (Homo sapiens): relations recorded in Comparative Toxicogenomics Database
This database curates links between chemicals and genes. Its gene-to-gene pairs are inferred by rule, often only because both genes are linked to the same chemical, so the cited papers may not show a direct effect.

B4GALNT4 is affected by 2-palmitoylglycerol [PMID 37199045]; Arsenic [PMID 25304211]; CGP 52608 [PMID 28238834]; N(alpha)-methyl-L-tryptophan [PMID 31054353]; Resveratrol [PMID 23557933]; benzo[a]pyrene [PMID 27901495]; benzo[e]pyrene [PMID 30157460]; bisphenol A [PMID 31601247]; cadmium atom [PMID 24376830]; cisplatin [PMID 27392435]; dicrotophos [PMID 28302478]; hydroquinone O-beta-D-glucopyranoside [PMID 17103032]; kojic acid [PMID 16595896]; maleic acid [PMID 28392987]; methapyrilene [PMID 30157460]; ozone [PMID 35835166]; sunitinib [PMID 31533062]; triclosan [PMID 30510588]; urethane [PMID 28818685]; valproic acid [PMID 28853863, 29154799, 29201983].
B4GALNT4 is in a complex with RORA.